Afp (MGI:MGI:87951)
Organism: Mus musculus
Type: Gene Ontology causal activity model

Annotated activities:
- Afp acts causally upstream of or within progesterone metabolic process [PMID 12297623]
- Afp acts causally upstream of or within sexual reproduction [PMID 12297623]
- Afp acts causally upstream of or within ovulation from ovarian follicle [PMID 12297623]
Other statements:
- Afp (located in cytoplasm) [PMID 8607965]
- Afp (located in extracellular region) [PMID 67170]